Ext2 (MGI:MGI:108050)
GO-CAM causal activity model. Organism: Mus musculus.

Annotated activities:
- Ext2 acts causally upstream of or within heparan sulfate proteoglycan biosynthetic process (occurs in extraembryonic component; occurs in trophoblast cell) [mutant phenotype: PMID 16236767]
- Ext2 acts causally upstream of or within cell differentiation (results in acquisition of features of hypertrophic chondrocyte) [mutant phenotype: PMID 16236767]
- Ext2 acts causally upstream of or within mesoderm formation (results in formation of anatomical entity embryo mesoderm) [mutant phenotype: PMID 16236767]
- Ext2 acts causally upstream of or within heparan sulfate proteoglycan biosynthetic process (occurs in extraembryonic component; occurs in somatic stem cell) [mutant phenotype: PMID 16236767]
- Ext2 acts causally upstream of or within mesoderm formation (results in formation of anatomical entity extraembryonic component) [mutant phenotype: PMID 16236767]